Organism: Homo sapiens
Source: DIANA-TarBase

Experimentally supported targets (190):
PCMTD1 AGO4 ENSG00000182217 FBXW7 DCAF6 BCL2L11 TNFRSF11B TBC1D10B TNFRSF13B HECTD1 MAP3K20 KLF6 SOX4 DSTN FAM135A PLEKHB2 TMCC1 GFPT2 MCMBP SERTAD3 PHF13 ARL5B G3BP2 NAA30 MRPS23
FAM20C DENND4B ATP2B4 DUSP6 CEP135 MARCHF9 RNF38 AURKA COL5A1 YPEL5 NUCLEOLIN MCOLN2 PSMB6 DTX2 CD69 USP45 ZNF121 CPEB4 TNPO1 SYNE2 HYCC2 FXR1 MTR DNAJB9 ARID1B
SMAD2 MBNL1 ARHGEF10 ITPRID2 ABI3BP SLC1A5 SEL1L ARF1 C21orf91 REV3L PDPR NCK2 TANC2 SZRD1 NEXMIF GOLGA8A HLA-DRA BCL11A LIN54 PRKCE EFR3A BTK CTTNBP2NL SREK1IP1 JMJD1C
BTG2 RAD21 DDX3X IBTK ASH1L NFIC SLC39A8 TRAF3 RBBP6 DUSP5 PRDM15 SH3PXD2A FNDC3B IKZF2 APPL1 GOLGA3 ZNF470 CLIC4 CLTA RBPJ KIFBP KMT2C SERP1 EDEM3 EZH1
TTC9 PTGER4 ZNF91 SRPRA CNIH1 ZNF148 SNX13 SLFN5 PTBP3 RREB1 FBN1 HNF1B SETD1B LUM PTGES2 U2SURP ZNF24 SIK2 MMD JMY TSPYL1 STC2 THAP10 CLDN11 DKK3
NPM1 GADD45A RC3H2 RIC1 QKI NDUFS5 EIF4G2 RP2 EFCAB14 FOXJ3 MTMR9 IL10RB CDC27 WAC ADM RAB8B COL1A2 MDM2 SAMD9L MRPS21 VEZT CHD9 COX8A ERGIC2 GOLGA1
LYST PAPSS2 MTMR6 RTN4 VCL USP9X HLA-E VLDLR MAPK1 H3-3B PEX5 TBL1XR1 IFI16 MCL1 ATOSA SCAF1 CBX4 SRC VAT1 RSBN1 CREBBP FANCI HMGA2 MYLIP UBE2W
PAPOLA SGK3 CPEB2 TRAM2 ITGA5 ZNF770 ANO10 HIPK3 GSTM3 CTNNB1 ARMC8 ARFGEF2 HOXA9 KIF5B TCF7L1

microRNA: hsa-miR-92b-3p
